(-)-Quebrachitol
KEGG compound C08257

Properties:
- Formula: C7H14O6
- Exact mass: 194.0790
- Mol weight: 194.18

Cross-references:
- CAS: 642-38-6
- PubChem: 10456
- KNApSAcK: C00001169
- NIKKAJI: J16.953F
